GABAA receptor β3 subunit
Class: ligand-gated ion channel
Family: GABAA receptors
Genes: human GABRB3; mouse Gabrb3; rat Gabrb3

Ligands:
- etazolate (allosteric modulator, binding, non-selective; pIC50 5.5; human; PMID 8773466)
- TBPS (channel blocker, non-selective; human)
- picrotoxin (channel blocker, non-selective; human)